Organism: Homo sapiens
Source: miRTarBase
Content: experimentally tested microRNA to target interactions; genes are those of the organism named

Weak evidence from HITS-CLIP, PMID 19536157 (4):
MCM8 TSLIG3B PKDREJ ARHGAP19

Weak evidence from HITS-CLIP, PMID 23313552 (7):
HACD2 HMGN1 HNRNPA1 HNRNPA1L2 KLF10 MITF TOPBP1

Weak evidence from HITS-CLIP, PMID 23824327 (65):
GJD3, WASF3, ABCB7, LZIC, MLN, PCNT, ELOB, TNFRSF9, FGF19, FSHB, FNDC5, HIPK1, ABCC12, MMAB, JMJD1C, MCTS1, UBE4B, TMEM132B, PAK3, CEMIP2, BTBD3, OR9Q1, CNTROB, NKX3-2, FGF10,
PNO1, XIAP, TM9SF3, ALKBH4, ALDH18A1, PLSCR1, ZNF514, MAPK14, SIM2, SNAP29, HYCC2, FBXL20, SIN3A, ZBTB8B, TRAPPC2L, CBLB, SPATS2L, ZNF207, GEN1, ZNF644, AKIP1, SERPINB5, CERKL, CDK12, UNC119B,
COMMD2, CERS6, CEP128, ZBED1, TRAPPC10, PRDM10, ID3, STRN, RPP38-DT, SECISBP2, NANOS1, L2HGDH, DOCK5, ZNF639, WDR75

Weak evidence from HITS-CLIP, PMID 27418678 (4):
CACNA1A PHIP HOXD12 ZNF431

Weak evidence from PAR-CLIP, PMID 20371350 (5):
YWHAQ, DEK, SCP2, QSER1, TRIM10

Weak evidence from PAR-CLIP, PMID 21572407 (6):
MYC, DAD1, EGLN3, CDV3, INTS2, TXLNA

Weak evidence from PAR-CLIP, PMID 22012620 (16):
- BRI3BP (BRI3 binding protein)
- MBOAT2 (membrane bound glycerophospholipid O-acyltransferase 2)
- DROSHA (drosha ribonuclease III)
- UGT2A1 (UDP glucuronosyltransferase family 2 member A1 complex locus)
- HOXB2 (homeobox B2)
- CNNM2 (cyclin and CBS domain divalent metal cation transport mediator 2)
- ENPP2 (ectonucleotide pyrophosphatase/phosphodiesterase 2)
- UGT2A2 (UDP glucuronosyltransferase family 2 member A2)
- DPP8 (dipeptidyl peptidase 8)
- ACKR5 (atypical chemokine receptor 5)
- RUNX1 (RUNX family transcription factor 1)
- MRTFB (myocardin related transcription factor B)
- PKIA (cAMP-dependent protein kinase inhibitor alpha)
- RAD23B (RAD23 nucleotide excision repair protein B)
- SMG1 (SMG1 nonsense mediated mRNA decay associated PI3K related kinase)
- TP53INP1 (tumor protein p53 inducible nuclear protein 1)

Weak evidence from PAR-CLIP, PMID 22100165 (6):
- HOOK1 (hook microtubule tethering protein 1)
- CCNT2 (cyclin T2)
- PRR3 (proline rich 3)
- SMC3 (structural maintenance of chromosomes 3)
- ZBTB10 (zinc finger and BTB domain containing 10)
- OLA1 (Obg like ATPase 1)

Weak evidence from PAR-CLIP, PMID 22291592 (4):
PLCB2, G6PC1, STAT5B, BTRC

Weak evidence from PAR-CLIP, PMID 23446348 (3):
POT1 CEP170 ZBTB34

Weak evidence from PAR-CLIP, PMID 23592263 (2):
RNF185, SRSF1

Weak evidence from PAR-CLIP, PMID 23708386 (1):
NUP54

Weak evidence from PAR-CLIP, PMID 26701625 (4):
HRK EIF2AK2 CSNK2A1 ADGRG7

Weak evidence from PAR-CLIP, PMID 27292025 (2):
EPHA6, LYSET

microRNA: hsa-miR-4762-5p
